MNXR181741: aldehyde dehydrogenase [NAD(P)+]

Reaction: (11Z)-eicosenoate (MNXM1107952) + NADPH (MNXM738702) = NADP(+) (MNXM5) + dehydroabietadienal (MNXM734770) + H2O (WATER)
Not balanced or not checked.
Compounds:
- (11Z)-eicosenoate (MNXM1107952; chebi:32426), C20H37O2, charge -1, SMILES CCCCCCCC/C=C\CCCCCCCCCC(=O)[O-]
- NADPH (MNXM738702; chebi:57783), C21H26N7O17P3, charge -4, SMILES NC(=O)C1=CN([C@@H]2O[C@H](COP(=O)([O-])OP(=O)([O-])OC[C@H]3O[C@@H](N4C=NC5=C4N=CN=C5N)[C@H](OP(=O)([O-])[O-])[C@@H]3O)[C@@H](O)[C@H]2O)C=CC1
- NADP(+) (MNXM5; chebi:58349), C21H25N7O17P3, charge -3, SMILES NC(=O)C1=CC=C[N+]([C@@H]2O[C@H](COP(=O)([O-])OP(=O)([O-])OC[C@H]3O[C@@H](N4C=NC5=C4N=CN=C5N)[C@H](OP(=O)([O-])[O-])[C@@H]3O)[C@@H](O)[C@H]2O)=C1
- dehydroabietadienal (MNXM734770; metacycM:CPD-8724), C20H28O, charge 0, SMILES CC(C)C1=CC=C2C(=C1)CCC1[C@](C)(C=O)CCC[C@]21C
- H2O (WATER; mnx:WATER), H2O, charge 0, SMILES [H]O[H]
EC numbers: 1.2.1.5 (aldehyde dehydrogenase [NAD(P)(+)])

The same reaction in each source database:
- ModelSEED rxn36424 (aldehyde dehydrogenase [NAD(P)+]; ALDEHYDE-DEHYDROGENASE-NADORNOP+-RXN.c.metaexp.CPD-12189_CPD-8724_NADP_NADPH; ALDH; aldehyde:NAD(P)+ oxidoreductase): H2O + NADP + 8 H+ + dehydroabietadienal = NADPH + Icosenoic acid
